Organism: Homo sapiens
Source: CollecTRI2
Regulator class: candidate transcription cofactor
Content: signed links from curated resources and from text mining of abstracts (ExTRI2); counts in brackets are statements of an increase or a decrease

Activated targets (40):
- VEGFA (vascular endothelial growth factor A): ExTRI2; PMID 24755992
- CX3CL1 (C-X3-C motif chemokine ligand 1): ExTRI2 (2 up, 0 down); PMID 31001953
- RAPGEF3 (Rap guanine nucleotide exchange factor 3): ExTRI2; PMID 32830375
- IL11 (interleukin 11): ExTRI2; PMID 26950201
- NOS2 (nitric oxide synthase 2): ExTRI2; PMID 15566969
- VCAM1 (vascular cell adhesion molecule 1): ExTRI2 (2 up, 0 down); PMID 29187895
- CAMP (cathelicidin antimicrobial peptide): ExTRI2; PMID 30065627
- BAX (BCL2 associated X, apoptosis regulator): ExTRI2; PMID 19320642
- SUCLG1 (succinate-CoA ligase GDP/ADP-forming subunit alpha): ExTRI2; PMID 28325873
- KLF4 (KLF transcription factor 4): ExTRI2; PMID 12441126
- BCL2 (BCL2 apoptosis regulator): ExTRI2; PMID 19320642
- FOSL1 (FOS like 1, AP-1 transcription factor subunit): ExTRI2 (2 up, 0 down); PMID 37642779
- BARX1 (BARX homeobox 1): ExTRI2; PMID 16492970
- PTGS2 (prostaglandin-endoperoxide synthase 2): ExTRI2; PMID 17017943
- BMP2 (bone morphogenetic protein 2): ExTRI2 (2 up, 0 down); PMID 24633704
- IRF1 (interferon regulatory factor 1): ExTRI2 (8 up, 0 down); PMID 9259325, 18287094, 9336467, 8065917, 10975815, 16914093, 10921891
- CTNNB1 (catenin beta 1): ExTRI2 (2 up, 0 down); PMID 16998321
- ICAM1 (intercellular adhesion molecule 1): ExTRI2; PMID 17017943
- DPP4 (dipeptidyl peptidase 4): ExTRI2; PMID 10645005
- PSMB9 (proteasome 20S subunit beta 9): ExTRI2; PMID 10921891, 10764778
- VGF (VGF nerve growth factor inducible): ExTRI2; PMID 27466366
- CEBPD (CCAAT enhancer binding protein delta): ExTRI2 (4 up, 0 down); PMID 32601106
- FOSL2 (FOS like 2, AP-1 transcription factor subunit): ExTRI2; PMID 24587342
- STAT3 (signal transducer and activator of transcription 3): ExTRI2 (2 up, 0 down); PMID 26628621, 17008315
- ADGRD1 (adhesion G protein-coupled receptor D1): ExTRI2; PMID 36798364
- DLX2 (distal-less homeobox 2): ExTRI2; PMID 16492970
- IRF9 (interferon regulatory factor 9): ExTRI2; PMID 18287094
- VN1R17P (vomeronasal 1 receptor 17 pseudogene): ExTRI2; PMID 28325873
- IFI27 (interferon alpha inducible protein 27): ExTRI2 (3 up, 1 down); PMID 20695976, 22856547, 21605164
- EZR (ezrin): ExTRI2; PMID 11740562
- VWF (von Willebrand factor): ExTRI2; PMID 8772239
- BAK1 (BCL2 antagonist/killer 1): ExTRI2 (7 up, 0 down); PMID 19381065, 19320642
- FGF8 (fibroblast growth factor 8): ExTRI2; PMID 16492970
- IFIT2 (interferon induced protein with tetratricopeptide repeats 2): ExTRI2; PMID 18287094
- CEBPB (CCAAT enhancer binding protein beta): ExTRI2 (4 up, 0 down); PMID 32601106
- YAP1 (Yes1 associated transcriptional regulator): ExTRI2; PMID 30366669
- INS (insulin): ExTRI2; PMID 24622796
- ISG15 (ISG15 ubiquitin like modifier): ExTRI2; PMID 18287094
- SERPINE1 (serpin family E member 1): ExTRI2 (2 up, 0 down); PMID 8362371
- TNF (tumor necrosis factor): ExTRI2; PMID 26212359

Repressed targets (29):
- BCL2L1 (BCL2 like 1): ExTRI2; PMID 18059134
- SRC (SRC proto-oncogene, non-receptor tyrosine kinase): ExTRI2; PMID 26007235, 11007482
- OPRK1 (opioid receptor kappa 1): ExTRI2; PMID 22615378
- SLC4A4 (solute carrier family 4 member 4): ExTRI2 (0 up, 2 down); PMID 8821823
- ICAM2 (intercellular adhesion molecule 2): ExTRI2; PMID 25194819
- ARRB1 (arrestin beta 1): ExTRI2; PMID 25194819
- EGFR (epidermal growth factor receptor): ExTRI2 (1 up, 1 down); PMID 15469987, 23051738
- PROC (protein C, inactivator of coagulation factors Va and VIIIa): ExTRI2 (1 up, 1 down); PMID 8362371
- DST (dystonin): ExTRI2 (1 up, 1 down); PMID 16512878
- AKT1 (AKT serine/threonine kinase 1): ExTRI2 (1 up, 1 down); PMID 29620236, 23338782
- IGFBP1 (insulin like growth factor binding protein 1): ExTRI2; PMID 23161582
- LHCGR (luteinizing hormone/choriogonadotropin receptor): ExTRI2; PMID 30312418
- AVPR2 (arginine vasopressin receptor 2): ExTRI2; PMID 30312418
- ADGRE1 (adhesion G protein-coupled receptor E1): ExTRI2; PMID 32888014
- CALCRL (calcitonin receptor like receptor): ExTRI2; PMID 25194819
- TRPM3 (transient receptor potential cation channel subfamily M member 3): ExTRI2; PMID 31451581
- EGLN3 (egl-9 family hypoxia inducible factor 3): ExTRI2 (0 up, 2 down); PMID 24755992
- XIAP (X-linked inhibitor of apoptosis): ExTRI2 (4 up, 1 down); PMID 21255191
- PPP1R1B (protein phosphatase 1 regulatory inhibitor subunit 1B): ExTRI2; PMID 15521361
- IP6K3 (inositol hexakisphosphate kinase 3): ExTRI2; PMID 23161582
- XRCC1 (X-ray repair cross complementing 1): ExTRI2; PMID 22575451
- GLI1 (GLI family zinc finger 1): ExTRI2; PMID 27052725
- PTH1R (parathyroid hormone 1 receptor): ExTRI2; PMID 30312418
- PLG (plasminogen): ExTRI2; PMID 17853709
- FSHB (follicle stimulating hormone subunit beta): ExTRI2; PMID 27466366
- CDKN1B (cyclin dependent kinase inhibitor 1B): ExTRI2 (2 up, 2 down); PMID 20695976, 22856547, 21605164
- ALPL (alkaline phosphatase, biomineralization associated): ExTRI2; PMID 26950201, 34712267
- MAPK1 (mitogen-activated protein kinase 1): ExTRI2 (1 up, 1 down); PMID 29620236, 32830375
- HSP90AA1 (heat shock protein 90 alpha family class A member 1): ExTRI2 (1 up, 1 down); PMID 17427945

Targets with no sign in the literature, given a positive sign by the database's default rules (18):
- CCDC88A (coiled-coil and HOOK domain protein 88A): ExTRI2; PMID 15749703
- FCGR1A (Fc gamma receptor Ia): ExTRI2; PMID 10433370
- PLEKHG2 (pleckstrin homology and RhoGEF domain containing G2): ExTRI2; PMID 28489964
- IRF4 (interferon regulatory factor 4): ExTRI2; PMID 14581002
- SECTM1 (secreted and transmembrane 1): ExTRI2; PMID 21749909
- CEBPA (CCAAT enhancer binding protein alpha): ExTRI2; PMID 26489893
- SASH1 (SAM and SH3 domain containing 1): ExTRI2; PMID 27885802
- HCK (HCK proto-oncogene, Src family tyrosine kinase): ExTRI2; PMID 11007482
- GSK3B (glycogen synthase kinase 3 beta): ExTRI2; PMID 38139125
- PTPN6 (protein tyrosine phosphatase non-receptor type 6): ExTRI2; PMID 15870198
- CHIA (chitinase acidic): ExTRI2; PMID 2152165
- CSN2 (casein beta): ExTRI2; PMID 11694320
- TAP1 (transporter 1, ATP binding cassette subfamily B member): ExTRI2; PMID 9632673
- TMEM132A (transmembrane protein 132A): ExTRI2; PMID 16512878
- GNAS (GNAS complex locus): ExTRI2; PMID 18192900
- GLP1R (glucagon like peptide 1 receptor): ExTRI2; PMID 29466332
- SQSTM1 (sequestosome 1): ExTRI2; PMID 26007235
- GIPR (gastric inhibitory polypeptide receptor): ExTRI2; PMID 31299132

Regulator: PAGR1 (PAXIP1 associated glutamate rich protein 1)
